Organism: Homo sapiens
Category: Protein Pathway / Protein/Peptide Hormone-Mediated; Kinase Signaling; Disease; Cellular Response

Description
The vasopressin V2 receptor is found in the kidneys. It serves a role in maintaining corporal water homeostasis. Malfunction of this receptor can lead to Nephrogenic Diabetes Insipidus. Vasopressin (aka Antidiuretic hormone) activates both follicle-stimulating hormone receptor as well as the V2 receptor G protein complex. From this complex, Guanine nucleotide binding protein G(s) protein reacts with Adenylate Cyclase Type 2, Adeonsine Triphosphate, as well as GTP and magnesium to produce cAMP and Pyrophosphate. cAMP then activates PKA (protein kinase A) which leads to changes in the concentration of water in urine.

Reactions
1. Transport: Vasopressin => Vasopressin; transporter: Follicle-stimulating hormone receptor (FSHR)
2. Adenosine triphosphate => cAMP + Pyrophosphate; enzyme: Adenylate cyclase bound to G(s) subunit alpha (ADCY2, GNAS); EC 4.6.1.1; in Cell Membrane
3. cAMP => cAMP + cAMP-dependent protein kinase catalytic subunit beta (PRKACB); enzyme: cAMP-dependent protein kinase catalytic subunit beta (PRKACB); EC 2.7.11.11; in Cytoplasm
4. Guanosine triphosphate + Vasopressin V2 receptor bound to G protein complex (AVPR2, GNB1, GNG12, GNAS) => Vasopressin V2 receptor (AVPR2) + Guanosine diphosphate + Guanine nucleotide-binding protein G(s) subunit alpha isoforms short (GNAS) + Guanine nucleotide-binding protein gamma-beta (GNGT1, GNB1); in Cell Membrane
5. Adenylate cyclase type 2 (ADCY2) + Guanine nucleotide-binding protein G(s) subunit alpha isoforms short (GNAS) => Adenylate cyclase bound to G(s) subunit alpha (ADCY2, GNAS); spontaneous; in Cell Membrane

Regulation
Activation (+): Vasopressin [Extracellular Space]; Vasopressin activation of V2 receptor G protein complex; Vasopressin V2 receptor bound to G protein complex (AVPR2, GNB1, GNG12, GNAS) [Cell Membrane]

Linked pathways
Vasopressin activation of V2 receptor G protein complex; Urine Concentration and Water Homeostasis via cAMP-dependent protein kinase catalytic subunit beta

Proteins
Gβ (GNB1, P62873); cAMP-dependent protein kinase catalytic subunit beta (PRKACB, P22694); Vasopressin V2 receptor (AVPR2, P30518); Guanine nucleotide-binding protein G(T) subunit gamma-T1 (GNGT1, P63211); Guanine nucleotide-binding protein G(I)/G(S)/G(O) subunit gamma-12 (GNG12, Q9UBI6); Guanine nucleotide-binding protein G(s) subunit alpha isoforms short (GNAS, P63092); Adenylate cyclase type 2 (ADCY2, Q08462); Follicle-stimulating hormone receptor (FSHR, P23945)

Metabolites
Adenosine triphosphate; Guanosine diphosphate; Guanosine triphosphate; Pyrophosphate; Vasopressin; cAMP

References
PMID 8999963, PMID 7913579, PMID 1303271, PMID 8037205, PMID 10819326, PMID 10931946, PMID 11714923, PMID 3093273, PMID 3131741, PMID 3127824, PMID 27108799, PMID 3095147, PMID 16710414

Pathway: Vasopressin Regulation of Water Homeostasis (SMP0000322, PW000447)